Pathway figure: Prox1 crosstalk with FGFRs
Paper: Prox1 and fibroblast growth factor receptors form a novel regulatory loop controlling lens fiber differentiation and gene expression. Dylan S. Audette, et al. Development. 2016 Jan 15;143(2):318-328. PMC4725344, Fig. 9
Text mining of the figure suggests these Homo sapiens genes: MAPK14, FGF17, MAPK12, FGF21, FGF22, PROX1, FGF18, FGF16, FGF23, FGF7, FGF10, FGF11, FGF8, FGF9, FGF20, FGF3, FGF4, FGF5, FGF6, MAPK1, MAPK3, FGF19, CCL16, FGF2, MAPK13, FGF12, FGF1, FGF13, FGF14, MAPK10, MAPK9, MAPK11, MAPK8

Caption: Model of Prox1 crosstalk with FGFRs. In normal lenses, FGFs interact with the canonical FGFR1-4, or with FGFRL1, to drive intracellular signaling. LCTL facilitates the interaction of FGFR1,2,4 with endocrine FGFs. Activation of FGFRs promotes signaling via the MAPK pathway, upregulating Prox1 expression in response to FGF stimulation. Further, Prox1 upregulates Fgfr3, Fgfrl1 and Lctl expression through direct promoter interactions, sensitizing these cells to respond to FGFs, driving LF differentiation. LEC, lens epithelial cell; LFC, lens fiber cell.
